One subsystem of Smallbone2013 - Yeast metabolic model with modular rate law, merged with Pritchard 2002 (BioModels BIOMD0000000473), a genome-scale metabolic model of Saccharomyces cerevisiae S288C: 10 reactions.
The model assigns no subsystems; reactions are grouped by the KEGG pathway of their KEGG reaction, so a group may be only a fragment of its pathway.

1. adenosylhomocysteinase
   S-adenosyl-L-homocysteine ⇌ adenosine + L-homocysteine  (cell)

2. cystathionine beta-synthase
   L-homocysteine + L-serine ⇌ L-cystathionine  (cell)

3. cystathionine gamma-synthase
   L-cysteine + O-acetyl-L-homoserine ⇌ acetate + L-cystathionine  (cell)

4. O-acetylhomoserine (thiol)-lyase
   hydrogen sulfide + O-acetyl-L-homoserine ⇌ acetate + L-homocysteine  (cell)

5. methionine synthase
   5-methyltetrahydrofolate + L-homocysteine ⇌ L-methionine + THF  (cell)

6. methionine adenosyltransferase
   ATP + L-methionine ⇌ diphosphate + phosphate + S-adenosyl-L-methionine  (cell)

7. aspartate kinase
   ATP + L-aspartate ⇌ 4-phospho-L-aspartate + ADP  (cell)

8. aspartate-semialdehyde dehydrogenase
   4-phospho-L-aspartate + NADPH ⇌ L-aspartate 4-semialdehyde + NADP(+) + phosphate  (cell)

9. homoserine dehydrogenase (NADP)
   L-aspartate 4-semialdehyde + NADPH ⇌ L-homoserine + NADP(+)  (cell)

10. homoserine O-trans-acetylase
   acetyl-CoA + L-homoserine ⇌ coenzyme A + O-acetyl-L-homoserine  (cell)

Subsystem: Cysteine and methionine metabolism